Dihydrokalafungin <=> Medermycin
KEGG reaction R06698

Equation:
Dihydrokalafungin <=> Medermycin

Compounds:
* Dihydrokalafungin (C12436, C16H14O6)
* Medermycin (C12437, C24H27NO8)

Substrate-product pairs:
* Dihydrokalafungin / Medermycin (RC01676)

Pathways:
* Biosynthesis of type II polyketide products (map01057)
